Relations of Homo sapiens YIPF3 in Comparative Toxicogenomics Database, through Pathway Commons
This database curates links between chemicals and genes. Its gene-to-gene pairs are inferred by rule, often only because both genes are linked to the same chemical, so the cited papers may not show a direct effect.

YIPF3 has its expression controlled by INS [PMID 28628672].
YIPF3 is affected by 14-Deoxy-11,12-didehydroandrographolide [PMID 22101062]; 3-isobutyl-1-methyl-7H-xanthine [PMID 28628672]; Arsenic [PMID 25304211]; CGP 52608 [PMID 28238834]; Selenium [PMID 19244175]; Vitamin E [PMID 19244175]; bisphenol F [PMID 28628672]; dexamethasone [PMID 28628672]; doxorubicin [PMID 29803840]; indometacin [PMID 28628672]; ivermectin [PMID 32959892]; methyl methanesulfonate [PMID 23649840]; thapsigargin [PMID 22378314]; valproic acid [PMID 29154799].
YIPF3 is in a complex with RORA.